MNXR193968: acyl-Kdo2-lipid IVA acyltransferase

Reaction: alpha-Kdo-(2->4)-alpha-Kdo-(2->6)-(palmitoyl)-lipid IVA (Brucella) + O-(S-hexadecanoylpantetheine-4'-phosphoryl)-L-serine residue = alpha-Kdo-(2->4)-alpha-Kdo-(2->6)-(palmitoyl)2-lipid IVA (Brucella) + a soluble [acyl-carrier protein]
Mass and charge balanced.
Compounds:
- alpha-Kdo-(2->4)-alpha-Kdo-(2->6)-(palmitoyl)-lipid IVA (Brucella) (MNXM1132956; metacycM:CPD2B4Q-19), C100H180N4O36P2, charge -6, SMILES CCCCCCCCCCCCCCCC(=O)O[C@H](CCCCCCCCCCCCC)CC(=O)N[C@@H]1[C@@H](NC(=O)C[C@H](O)CCCCCCCCC)[C@H](OC[C@H]2O[C@H](OP(=O)([O-])[O-])[C@H](NC(=O)C[C@H](O)CCCCCCCCC)[C@@H](NC(=O)C[C@H](O)CCCCCCCCCCCCC)[C@@H]2O)O[C@H](CO[C@]2(C(=O)[O-])C[C@@H](O[C@]3(C(=O)[O-])C[C@@H](O)[C@@H](O)[C@@H]([C@H](O)CO)O3)[C@@H](O)[C@@H]([C@H](O)CO)O2)[C@H]1OP(=O)([O-])[O-]
- O-(S-hexadecanoylpantetheine-4'-phosphoryl)-L-serine residue (MNXM728537; chebi:78483), C30H55N3O9PS*2, charge -1, SMILES [*]N[C@@H](COP(=O)([O-])OCC(C)(C)[C@@H](O)C(=O)NCCC(=O)NCCSC(=O)CCCCCCCCCCCCCCC)C([*])=O
- alpha-Kdo-(2->4)-alpha-Kdo-(2->6)-(palmitoyl)2-lipid IVA (Brucella) (MNXM1132958; metacycM:CPD2B4Q-20), C116H210N4O37P2, charge -6, SMILES CCCCCCCCCCCCCCCC(=O)O[C@H](CCCCCCCCCCCCC)CC(=O)N[C@@H]1[C@@H](NC(=O)C[C@@H](CCCCCCCCC)OC(=O)CCCCCCCCCCCCCCC)[C@H](OC[C@H]2O[C@H](OP(=O)([O-])[O-])[C@H](NC(=O)C[C@H](O)CCCCCCCCC)[C@@H](NC(=O)C[C@H](O)CCCCCCCCCCCCC)[C@@H]2O)O[C@H](CO[C@]2(C(=O)[O-])C[C@@H](O[C@]3(C(=O)[O-])C[C@@H](O)[C@@H](O)[C@@H]([C@H](O)CO)O3)[C@@H](O)[C@@H]([C@H](O)CO)O2)[C@H]1OP(=O)([O-])[O-]
- a soluble [acyl-carrier protein] (MNXM740695; metacycM:ACP), C14H25N3O8PS*2, charge -1, SMILES [*]N[C@@H](COP(=O)([O-])OCC(C)(C)[C@@H](O)C(=O)NCCC(=O)NCCS)C([*])=O
EC numbers: 2.3.1.243 (acyl-Kdo2-lipid IVA acyltransferase)

The same reaction in each source database:
- MetaCyc RXN2B4Q-57: a palmitoyl-[acp] + alpha-Kdo-(2->4)-alpha-Kdo-(2->6)-(palmitoyl)-lipid IVA (Brucella) => alpha-Kdo-(2->4)-alpha-Kdo-(2->6)-(palmitoyl)2-lipid IVA (Brucella) + a soluble [acyl-carrier protein]
